Cobalt Alloy Implant Debris Induces Inflammation and Bone Loss Primarily through Danger Signaling, Not TLR4 Activation: Implications for DAMP-ening Implant Related Inflammation
Cobalt Alloy Implant Debris Induces Inflammation and Bone Loss Primarily through Danger Signaling, Not TLR4 Activation: Implications for DAMP-ening Implant Related Inflammation. Lauryn Samelko, et al. PLoS One. 2016;11(7):e0160141. PMC4965114, F9

A general schematic showing the effects of Cobalt alloy particulate on macrophages acting directly and indirectly on three major pro-inflammatory innate immune pathways: 1) general toxins (such as inducing hypoxia like cell responses), 2) as danger associated molecular patterns, DAMPs (inflammasome induced activation), and 3) interacting with the pathogen associated molecular pattern (PAMP) pathway of TLR4.
